MNXR150580: pratensein,[reduced NADPH---hemoprotein reductase]:oxygen oxidoreductase (methylenedioxy-bridge-forming)

Reaction: pratensein + [Reduced NADPH---hemoprotein reductase] + O2 = [Oxidized NADPH---hemoprotein reductase] + 5-hydroxypseudobaptigenin + 2 H2O
Not balanced or not checked.
Compounds:
- pratensein (MNXM3703; chebi:61323), C16H11O6, charge -1, SMILES COC1=C(O)C=C(C2=COC3=C(C2=O)C(O)=CC([O-])=C3)C=C1
- [Reduced NADPH---hemoprotein reductase] (MNXM728239; keggC:C03024)
- O2 (MNXM735438; chebi:15379), O2, charge 0, SMILES O=O
- [Oxidized NADPH---hemoprotein reductase] (MNXM729103; keggC:C03161)
- 5-hydroxypseudobaptigenin (MNXM735109; chebi:61339), C16H9O6, charge -1, SMILES O=C1C(C2=CC=C3OCOC3=C2)=COC2=C1C(O)=CC([O-])=C2
- H2O (WATER; mnx:WATER), H2O, charge 0, SMILES [H]O[H]
EC numbers: 1.14.19.63 (pseudobaptigenin synthase)

The same reaction in each source database:
- KEGG R09602 (pratensein,[reduced NADPH---hemoprotein reductase]:oxygen oxidoreductase (methylenedioxy-bridge-forming)): Pratensein + [Reduced NADPH---hemoprotein reductase] + Oxygen <=> 5-Hydroxypseudobaptigenin + [Oxidized NADPH---hemoprotein reductase] + 2 H2O
